Organism: Pseudomonas putida (strain ATCC 700007 / DSM 6899 / JCM 31910 / BCRC 17059 / LMG 24140 / F1)

Sub-pathway: L-glutamate and succinate from L-arginine
Step 2 of 5: N-succinylarginine dihydrolase, gene astB (Pput_1438), UniProt A5W0D6, EC 3.5.3.23
  N(2)-succinyl-L-arginine + 2 H2O + 2 H(+) = N(2)-succinyl-L-ornithine + 2 NH4(+) + CO2 [RHEA:19533]
  Evidence for the pathway: by sequence model
Step 4 of 5: N-succinylglutamate 5-semialdehyde dehydrogenase, gene astD (Pput_1437), UniProt A5W0D5, EC 1.2.1.71
  N-succinyl-L-glutamate 5-semialdehyde + NAD(+) + H2O = N-succinyl-L-glutamate + NADH + 2 H(+) [RHEA:10812]
  Function: Catalyzes the NAD-dependent reduction of succinylglutamate semialdehyde into succinylglutamate.
  Evidence for the pathway: by sequence model
Step 5 of 5: Succinylglutamate desuccinylase, gene astE (Pput_1440), UniProt A5W0D8, EC 3.5.1.96
  N-succinyl-L-glutamate + H2O = L-glutamate + succinate [RHEA:15169]
  Cofactors: Zn(2+)
  Evidence for the pathway: by sequence model

Pathway: L-arginine degradation via AST pathway (amino-acid degradation) in Pseudomonas putida (strain ATCC 700007 / DSM 6899 / JCM 31910 / BCRC 17059 / LMG 24140 / F1).
